SOX3 (SRY (sex determining region Y)-box 3)
Signalling relations curated in SPIKE. Organism: Homo sapiens.

- Upstream: UBE2I inhibits (-) SOX3 by sumoylation [Savare 2005, PMID 15788563]